Haloalkane degradation: steps and enzymes across species

Class: Xenobiotic degradation. Curated in 3 organisms.

Members:
- Haloalkane dehalogenase (EC 3.8.1.5), 3 proteins: 1-haloalkane + H2O = a halide anion + a primary alcohol + H(+)
